# Emetamine
KEGG compound C09420

Properties
Formula: C29H36N2O4
Exact mass: 476.2675
Mol weight: 476.61

Classification
Phytochemical compounds > Alkaloids > Alkaloids derived from tyrosine > Isoquinoline alkaloids

Cross-references
CAS: 483-19-2
PubChem: 11611
KNApSAcK: C00001848
NIKKAJI: J9.378E
